Organism: Rattus norvegicus
Source: PhosphoSitePlus regulatory sites

Modified sites with a known effect (1):
- S65 phosphorylation: DYNIQKEsTLHLVLR | domain ubiquitin | function: molecular association, regulation | process: autophagy, induced | protein binding: RHOT1 (induced) | note: mitochondrial depolarization | PMID 30504269

Protein: UBA52-RPS27A-UBB-UBC
Protein type: Ubiquitin-like modifier
UniProt: P62989
